Causal activity model. Organism: Caenorhabditis elegans.

1. protein binding, enabled by B0281.5 [physical interaction: PMID 13679922]
   part of: monoatomic ion transport [PMID 22242008]; protein folding [PMID 22242008]

2. DNA-binding transcription activator activity, RNA polymerase II-specific, enabled by let-607 [biological aspect of ancestor: GO_REF:0000033]
   part of: protein folding [PMID 22242008]; regulation of IRE1-mediated unfolded protein response [PMID 27510972]

3. catalytic activity, enabled by ucr-2.3 [evidence: GO_REF:0000002]
   part of: protein folding [PMID 22242008]

4. protein folding chaperone, enabled by hsp-110 [biological aspect of ancestor: GO_REF:0000033]
   part of: protein folding [PMID 22242008]

5. oxoglutarate dehydrogenase (succinyl-transferring) activity, enabled by ogdh-1 [biological aspect of ancestor, evidence, sequence similarity: GO_REF:0000002, GO_REF:0000003, GO_REF:0000024, GO_REF:0000033]
   part of: protein folding [PMID 22242008]

6. isocitrate dehydrogenase (NAD+) activity, enabled by idha-1 [evidence: GO_REF:0000002, GO_REF:0000003]
   part of: protein folding [PMID 22242008]

7. transcription coregulator activity, enabled by snpc-4 [biological aspect of ancestor: GO_REF:0000033]
   part of: protein folding [PMID 22242008]

8. RNA helicase activity, enabled by ddx-52 [sequence similarity: GO_REF:0000024]
   is causally upstream of protein folding [mutant phenotype: PMID 22242008]

Gene products: B0281.5, ddx-52, hsp-110, idha-1, let-607, ogdh-1, snpc-4, ucr-2.3

Model: Novel Regulators of the C. elegans Proteostasis Network (Silva et al., 2001)